Category: PTK2 family tyrosine kinases
Organism: Homo sapiens
Source: HGNC, mainclass

Members (2):
1. PTK2, PTK2B